A biochemical reaction

[Equation]
UDP-glucuronate + Soyasapogenol B <=> UDP + Soyasapogenol B 3-O-D-glucuronide

[Compounds]
UDP (C00015, C9H14N2O12P2)
UDP-glucuronate (C00167, C15H22N2O18P2)
Soyasapogenol B (C08980, C30H50O3)
Soyasapogenol B 3-O-D-glucuronide (C19763, C36H58O9)

[Substrate-product pairs]
UDP / UDP-glucuronate (RC00005)
Soyasapogenol B / Soyasapogenol B 3-O-D-glucuronide (RC00049)

The reaction described above: UDP-D-glucuronate:soyasapogenol 3-O-D-glucuronosyltransferase
KEGG reaction R09636

[Enzymes]
soyasapogenol glucuronosyltransferase (EC 2.4.1.262)

[Cross-references]
RHEA: 31478
